3-O-[N-acetyl-alpha-D-glucosaminyl]-L-seryl-[protein] (cpd42881) in ModelSEED biochemistry

Formed in:
- UDP-N-acetylglucosamine + L-seryl-[protein] <=> UDP + H+ + 3-O-[N-acetyl-alpha-D-glucosaminyl]-L-seryl-[protein] (rxn54749)
Consumed in:
- UDP-N-acetylglucosamine + 3-O-[N-acetyl-alpha-D-glucosaminyl]-L-seryl-[protein] <=> UDP + H+ + 3-O-[N-acetyl-beta-D-glucosaminyl-(1->6)-N-acetyl-alpha-D-glucosaminyl]-L-seryl-[protein] (rxn54746)